Reaction: 4-Benzoyloxybenzoyl methanol + NADP(+) = 4-Benzoyloxyphenylglyoxal + NADPH
Not balanced or not checked.
Compounds:
- 4-Benzoyloxybenzoyl methanol (MNXM166318; sabiorkM:25864)
- NADP(+) (MNXM5; chebi:58349), C21H25N7O17P3, charge -3, SMILES NC(=O)C1=CC=C[N+]([C@@H]2O[C@H](COP(=O)([O-])OP(=O)([O-])OC[C@H]3O[C@@H](N4C=NC5=C4N=CN=C5N)[C@H](OP(=O)([O-])[O-])[C@@H]3O)[C@@H](O)[C@H]2O)=C1
- 4-Benzoyloxyphenylglyoxal (MNXM166319; sabiorkM:25862)
- NADPH (MNXM738702; chebi:57783), C21H26N7O17P3, charge -4, SMILES NC(=O)C1=CN([C@@H]2O[C@H](COP(=O)([O-])OP(=O)([O-])OC[C@H]3O[C@@H](N4C=NC5=C4N=CN=C5N)[C@H](OP(=O)([O-])[O-])[C@@H]3O)[C@@H](O)[C@H]2O)C=CC1

The same reaction in each source database:
- SABIO-RK: H+ + NADPH + 4-Benzoyloxyphenylglyoxal = NADP+ + 4-Benzoyloxybenzoyl methanol

Names: aldose reductase
EC numbers: 1.1.1.21 (aldose reductase)
Source identifiers: SABIO-RK 10814
MetaNetX MNXR130066
